Alpha-glycerophosphate cycle: steps and enzymes across species

Class: Phospholipid metabolism. Curated in 5 organisms.

Members:
- Glycerol-3-phosphate dehydrogenase [NAD(+)], cytoplasmic (EC 1.1.1.8), 5 proteins: sn-glycerol 3-phosphate + NAD(+) = dihydroxyacetone phosphate + NADH + H(+)
